Organism: Homo sapiens
Source: UbiBrowser, known E3 ligase substrates

Substrates (2):
- AURKB (aurora kinase B)
- EB1: PMID 27641145

E3 family: BTB_3
E3 ubiquitin ligase: KLHL21 (kelch like family member 21)
